fumarate reductase (CoM/CoB) subunit B
KEGG ortholog K18210
Symbol: tfrB
EC: 1.3.4.1

Reactions catalysed:
- Fumarate + Coenzyme M + Coenzyme B <=> Succinate + Coenzyme M 7-mercaptoheptanoylthreonine-phosphate heterodisulfide (R10660)

Pathways:
- Carbon fixation pathways in prokaryotes (map00720)
- Metabolic pathways (map01100)
- Biosynthesis of secondary metabolites (map01110)
- Microbial metabolism in diverse environments (map01120)
- Carbon metabolism (map01200)

Modules:
- Incomplete reductive citrate cycle, acetyl-CoA => oxoglutarate (M00620)

Functional classification:
- Enzymes > 1. Oxidoreductases > 1.3  Acting on the CH-CH group of donors > 1.3.4  With a disulfide as acceptor > 1.3.4.1  fumarate reductase (CoM/CoB)

Cross-references:
- COG: COG0479 COG0247

References:
- Heim S et al. Thiol:fumarate reductase (Tfr) from Methanobacterium thermoautotrophicum--identification of the catalytic sites for fumarate reduction and thiol oxidation. Eur J Biochem 253:292-9 (1998) PMID:9578488
